# ssc-miR-378

Organism: Sus scrofa
Source: miRTarBase
Content: experimentally tested microRNA to target interactions; genes are those of the organism named

Repressed targets with strong evidence (2):
- BMP2 (bone morphogenetic protein 2): Luciferase reporter assay, qRT-PCR (site AGUCCAG); PMID 23284895
- MAPK1 (mitogen-activated protein kinase 1): Luciferase reporter assay, qRT-PCR (site AGUCCAG); PMID 23284895
